RHEA:68584: L-tryptophan(out) + ATP + H2O = L-tryptophan(in) + ADP + phosphate + H(+)

Left side:
- L-tryptophan [L-tryptophan zwitterion] (outside): CHEBI:57912; formula C11H12N2O2, charge 0; SMILES [NH3+][C@@H](Cc1c[nH]c2ccccc12)C(=O)[O-]
- ATP [ATP(4−)]: CHEBI:30616; formula C10H12N5O13P3, charge -4; SMILES Nc1ncnc2c1ncn2[C@@H]1O[C@H](COP(=O)([O-])OP(=O)([O-])OP(=O)([O-])[O-])[C@@H](O)[C@H]1O
- H2O [water]: CHEBI:15377; formula H2O, charge 0; SMILES O
Right side:
- L-tryptophan [L-tryptophan zwitterion] (inside): CHEBI:57912; formula C11H12N2O2, charge 0; SMILES [NH3+][C@@H](Cc1c[nH]c2ccccc12)C(=O)[O-]
- ADP [ADP(3−)]: CHEBI:456216; formula C10H12N5O10P2, charge -3; SMILES Nc1ncnc2c1ncn2[C@@H]1O[C@H](COP(=O)([O-])OP(=O)([O-])[O-])[C@@H](O)[C@H]1O
- phosphate [hydrogenphosphate]: CHEBI:43474; formula HO4P, charge -2; SMILES O=P([O-])([O-])O
- H(+) [hydron]: CHEBI:15378; formula H, charge 1; SMILES [H+]
Reaction SMILES (left to right): [NH3+][C@@H](CC1=CNC2=C1C=CC=C2)C(=O)[O-].NC1=NC=NC2=C1N=CN2[C@@H]1O[C@H](COP(=O)([O-])OP(=O)([O-])OP(=O)([O-])[O-])[C@@H](O)[C@H]1O.[H]O[H]>>[NH3+][C@@H](CC1=CNC2=C1C=CC=C2)C(=O)[O-].NC1=NC=NC2=C1N=CN2[C@@H]1O[C@H](COP(=O)([O-])OP(=O)([O-])[O-])[C@@H](O)[C@H]1O.O=P([O-])([O-])O.[H+]
Status: approved, transport across a membrane, chemically balanced.

Enzymes curated in Swiss-Prot (1 proteins, 1 organisms):
- Drosophila melanogaster (Fruit fly): w, Protein white (P10090; experimental; PMID:6788034, PMID:812484, PMID:33820991)

Literature: PMID:6788034
